A biochemical reaction

Equation:
ent-7alpha-Hydroxykaur-16-en-19-oic acid + [Reduced NADPH---hemoprotein reductase] + Oxygen <=> 6beta,7beta-Dihydroxykaurenoic acid + [Oxidized NADPH---hemoprotein reductase] + H2O

Compounds:
* H2O (C00001, H2O)
* Oxygen (C00007, O2)
* [Reduced NADPH---hemoprotein reductase] (C03024)
* [Oxidized NADPH---hemoprotein reductase] (C03161)
* ent-7alpha-Hydroxykaur-16-en-19-oic acid (C11875, C20H30O3)
* 6beta,7beta-Dihydroxykaurenoic acid (C11876, C20H30O4)

Substrate-product pairs:
* ent-7alpha-Hydroxykaur-16-en-19-oic acid / 6beta,7beta-Dihydroxykaurenoic acid (RC00613)

Pathways:
* Diterpenoid biosynthesis (map00904)
* Biosynthesis of secondary metabolites (map01110)

The reaction described above: ent-kaur-16-en-19-oate,[reduced NADPH---hemoprotein reductase]:oxygen oxidoreductase (hydroxylating)
KEGG reaction R06296

Enzymes:
* ent-kaurenoic acid monooxygenase (EC 1.14.14.107)

Orthologs:
* ent-kaurenoic acid monooxygenase (KAO, CYP88A, K04123): Arabidopsis CYP88A3, KAO2
